Heme A biosynthesis in Bartonella henselae (strain ATCC 49882 / DSM 28221 / CCUG 30454 / Houston 1) (Rochalimaea henselae)

Class: Porphyrin-containing compound metabolism

Sub-pathway: heme A from heme O
Step 1 of 1: Heme A synthase, gene ctaA (BH07520), UniProt Q6G3L5, EC 1.17.99.9
  Fe(II)-heme o + 2 A + H2O => Fe(II)-heme a + 2 AH2 [RHEA:63388]
  Cofactors: heme b
  Location: Cell membrane; Multi-pass membrane protein
  Evidence for the pathway: by sequence model
